CyclinD1/CDK6
Type: complex
Organism: Homo sapiens
Identifier: SIGNOR-C143
Members: CCND1, CDK6

Curated causal relations that act on it:
- CDKN2A (Cyclin-dependent kinase inhibitor 2A) down-regulates CyclinD1/CDK6 (complex) by binding.
  Evidence (PMID 8891723; Homo sapiens): The first group, including p16ink4a, p15ink4b,p18ink4cand p19ink4d, is specific for the g1 cdks,cdk4and cdk6, inhibiting the kinase activity of cyclin d/cdk4-cdk6 complexes on prb.
- CCND1 (G1/S-specific cyclin-D1) is a component of CyclinD1/CDK6 (complex).
  Evidence (PMID 8114739; Homo sapiens): Here, we show that the human PLSTIRE gene product is a novel cyclin-dependent kinase, cdk6. The cdk6 kinase is associated with cyclins D1, D2, and D3 in lysates of human cells and is activated by coexpression with D-type cyclins in Sf9 insect cells.
- CDK6 (Cyclin-dependent kinase 6) is a component of CyclinD1/CDK6 (complex).
  Evidence (PMID 8114739; Homo sapiens): Here, we show that the human PLSTIRE gene product is a novel cyclin-dependent kinase, cdk6. The cdk6 kinase is associated with cyclins D1, D2, and D3 in lysates of human cells and is activated by coexpression with D-type cyclins in Sf9 insect cells.